Drug: Funapide (USAN/INN)
KEGG drug D11156

Properties
* Formula: C22H14F3NO5
* Exact mass: 429.0824
* Mol weight: 429.34

Efficacy
* Analgesic, Sodium channel blocker

Targets
* SCN9A

Classification
* Target-based classification of drugs > Ion channels > Voltage-gated ion channels > Sodium channels > SCN9A

Comment
* Treatment of neuropathic pain

Cross-references
* CAS: 1259933-16-8
* PubChem: 376219080
